Slc39a2 (MGI:MGI:2684326)
GO-CAM causal activity model. Organism: Mus musculus.

Annotated activities:
- Slc39a2 acts causally upstream of or within zinc ion transport [PMID 14525987]
- Slc39a2 has zinc ion transmembrane transporter activity [PMID 14525987]